USP17L24 (Homo sapiens): relations recorded in Comparative Toxicogenomics Database

USP17L24 is affected by cadmium atom [PMID 35301059].